Ampreloxetine
KEGG drug group DG03081

Members
* D11688  Ampreloxetine (USAN/INN)
* D11689  Ampreloxetine hydrochloride (USAN)
